Reaction: H2O + S-(2-Aminoethyl)-L-cysteine <-> Pyruvate + NH3 + Cysteamine (SABIO-RK)

Streptococcus anginosus: cystathionine gamma-lyase (EC 4.4.1.1), lcd (Q8L0M8). Source: lcd from Streptococcus anginosus encodes a C-S lyase with alpha,beta-elimination activity that degrades L-cysteine (PMID 12480900).
  - H2O + S-(2-Aminoethyl)-L-cysteine => NH3 + Cysteamine + Pyruvate; cofactor Pyridoxal phosphate; rate law Michaelis-Menten; recombinant; pH 8, 37 °C; Vmax 0.01428 mol s^-1 g^-1, Km(S-(2-Aminoethyl)-L-cysteine) 0.00275 M, concentration(Pyridoxal phosphate) 1e-05 M, concentration(unknown compound) 0.000223 mg/ml